RGC1 (SGD:S000006319)
Organism: Saccharomyces cerevisiae S288C
Type: Gene Ontology causal activity model

Annotated activities:
- RGC1 has channel regulator activity; input FPS1 [sequence similarity: PMID 24298058]
- RGC1 acts in positive regulation of glycerol transport [mutant phenotype: PMID 19956799]
Other statements:
- RGC1 (located in cytoplasm) [high throughput direct assay: PMID 11914276]